3S-11-cis-3-hydroxyretinol-RBPs (cpd22097) in ModelSEED biochemistry

formula C20H30O2R, charge 0; SMILES *~OC/C=C(C)/C=C\C=C(C)\C=C\C1=C(C)C[C@H](O)CC1(C)C

Synonyms: a (3S)-11-cis-3-hydroxyretinol-[retinoid-binding protein]

MetaCyc 3S-11-cis-3-hydroxyretinol-RBPs

Formed in:
- 3S-all-trans-3-hydroxyretinol-RBPs <=> 3S-11-cis-3-hydroxyretinol-RBPs (rxn23617, EC 5.3.3.-)
Consumed in:
- NADP + 3S-11-cis-3-hydroxyretinol-RBPs <=> NADPH + H+ + 3S-11-cis-3-hydroxyretinal-RBPs (rxn23619, EC 1.1.1.-)